Reaction catalysed:
- (1S,5R)-carveol + NAD(+) = (R)-carvone + NADH + H(+)
- (1S,5S)-carveol + NAD(+) = (S)-carvone + NADH + H(+)
Rhea reactions: (1S,5R)-carveol + NAD(+) = (R)-carvone + NADH + H(+) (RHEA:25844); (1S,5S)-carveol + NAD(+) = (S)-carvone + NADH + H(+) (RHEA:25848)
Pathways recorded on its proteins:
- Terpene metabolism; limonene degradation (1)

Swiss-Prot proteins (1 in 1 organisms):
- Rhodococcus erythropolis (Arthrobacter picolinophilus): limC (Q9RA05)

This is EC 1.1.1.n4, (-)-trans-carveol dehydrogenase.
Other names: (4R,6S)-carveol dehydrogenase; carveol dehydrogenase; CDH
Class: Oxidoreductases (EC 1.-.-.-) > Acting on the CH-OH group of donors (EC 1.1.-.-) > With NAD(+) or NADP(+) as acceptor (EC 1.1.1.-)
Comments:
- Catalyzes the oxidation of carveol to carvone, with a strong stereoselectivity since it efficiently converts only the (6S)-stereoisomers, of which (-)-(4R,6S)-trans-carveol is the better substrate.
- Displays a broad substrate specificity with a preference for substituted cyclohexanols, and does not catalyze the oxidation of primary or short chain aliphatic secondary alcohols.
- Is also able, albeit more slowly, to oxidize limonene-1,2-diol into 1-hydroxy-2-oxolimonene.
